MNXR131759: thymidylate synthase

Reaction: 2 mercaptoethanol + 5-Bromo-dUMP = 2,2'-dithiodiethanol + dUMP + bromide
Not balanced or not checked.
EC numbers: 2.1.1.45 (thymidylate synthase)

The same reaction in each source database:
- SABIO-RK 13110: 2 2-Mercaptoethanol + 5-Bromo-dUMP = Br- + dUMP + Hydroxyethyl disulfide
